Elementary Flux Modes Analysis of Functional Domain Networks Allows a Better Metabolic Pathway Interpretation
Elementary Flux Modes Analysis of Functional Domain Networks Allows a Better Metabolic Pathway Interpretation. Sabine Pérès, et al. PLoS One. 2013;8(10):e76143. PMC3812217, F2

(A) Classical description of TCA cycle of Bacillus Subtilis (see for the abbreviations). (B–C) EFMs which produce ATP. The reactions belonging to the EFMs are in bold. (B) ATP production with an input of Acetyl-phosphate. (C) ATP production with an input coming from the glycolysis.
